Estrogen receptor pathway
Bos taurus pathway, WikiPathways WP3163
This pathway was inferred from Homo sapiens pathway WP2881 with a 100.0% conversion rate.
Classified as: estrogen signaling pathway

The estrogen receptor is a nuclear receptor that is activated upon ligand binding and subsequently translocates to the nuclear. There, it activates transcription of target genes involved in  essential cellular processes. The ER receptor has been implicated in a multitude of diseases, most notably cancer (breast/ovarian)

Interactions:
- Ligand leads to ESR1
- Ligand leads to ESR1 [nucleus]
- ESR1 leads to Ligand:ESR1 complex
- Ligand:ESR1 complex leads to 2xESR1:2xLigand complex
- 2xESR1:2xLigand complex leads to ERE; Ligand; Ligand (2xESR1 complex)
- ESR1 [nucleus] leads to ESR1:Ligand complex
- ESR1:Ligand complex leads to 2xESR1:2xLigand complex
- Ligand [nucleus] -- Genes [nucleus]
- ERE [nucleus] -- Genes [nucleus]

Also drawn, without a connecting line: Coregulators (SP1, JUN); (PDK4, ACOX1, GPAM, PCK1); (PPARA, NR0B2); STAT3; (CYP1A1, CYP1A2, CYP1B1)

Genes and proteins (13): SP1, ESR1, JUN, PDK4, STAT3, ACOX1, GPAM, PCK1, CYP1A1, PPARA, CYP1A2, NR0B2, CYP1B1

Metabolites: Ligand (CHEBI:48705)

Diagram labels: Metabolism; Drug and steroid metabolism; Transcription factors; Cell proliferation and apoptosis
Literature for components:
- ESR1: PMID 21124311
References:
- Fijten RR et al. (2013) Pathways for ligand activated nuclear receptors to unravel the genomic responses induced by hepatotoxicants. Curr Drug Metab. PMID 24261707
- Nilsson S et al. (2011) Estrogen receptors: therapies targeted to receptor subtypes. Clin Pharmacol Ther. PMID 21124311